isorhapontigenin
Rattus norvegicus, Comparative Toxicogenomics Database, MeSH C432307

Isorhapontigenin affects the expression of protein:
- Fos, Jun (PMID 15607907)

Isorhapontigenin affects the activity of protein:
- Ikbkb (PMID 15607907)

Interactions in context:
- isorhapontigenin inhibits the reaction [AGT protein results in increased abundance of Hydrogen Peroxide] (PMID 15607907)
- isorhapontigenin inhibits the reaction [AGT protein results in increased abundance of Malondialdehyde] (PMID 15607907)
- isorhapontigenin inhibits the reaction [AGT protein results in increased abundance of Reactive Oxygen Species] (PMID 15607907)
- isorhapontigenin inhibits the reaction [AGT protein results in increased phosphorylation of MAPK1 protein] (PMID 15607907)
- isorhapontigenin inhibits the reaction [AGT protein results in increased phosphorylation of MAPK3 protein] (PMID 15607907)
- isorhapontigenin inhibits the reaction [AGT protein results in increased phosphorylation of MAPK8 protein] (PMID 15607907)
- isorhapontigenin affects the degradation of and affects the phosphorylation of NFKBIA protein (PMID 15607907)
